MNXR169059: reaction in the MetaNetX namespace

Reaction: oxidized [electron-transfer flavoprotein] + (5Z)-tetradecenoyl-CoA = reduced [electron-transfer flavoprotein] + (2E,5Z)-tetradecadienoyl-CoA
Not balanced or not checked.

The same reaction in each source database:
- Rhea 47448: (5Z)-tetradecenoyl-CoA + oxidized [electron-transfer flavoprotein] + H(+) = (2E,5Z)-tetradecadienoyl-CoA + reduced [electron-transfer flavoprotein]
